EIF3G (eukaryotic translation initiation factor 3, subunit G)
Signalling relations curated in SPIKE. Organism: Homo sapiens.

- Member of: eIF3 subunits complex (complex)
- Interacts with: MPHOSPH6 (IP) [PMID 16189514]; AIFM1 [PMID 17094969]; EIF3C (IP) [PMID 16189514]; PALS2 (Y2H) [PMID 15231747]; EIF3I (Y2H) [PMID 17094969]; EIF3H (IP) [PMID 16189514]; EIF3J (Y2H) [PMID 17145710]; EIF1B (Y2H) [PMID 17145710, 17353931]; EPB41 (IP) [PMID 16189514]; EIF5 (IP) [PMID 16189514]; EIF3B (IP) [PMID 14688252]; ARF6 (Y2H) [PMID 17145710]